LYN: innate immunity interactions
Curated in InnateDB. Organism: Homo sapiens.

CTLA4 physically associates with LYN (physical association). coimmunoprecipitation, fibroblast, kidney, PMID 9712716
LAT2 physically associates with LYN (physical association). anti bait coimmunoprecipitation, epithelial cell, embryonic kidney cell line, PMID 17993265
LYN and PTK2B physically associate with PIK3R1 (physical association). anti bait coimmunoprecipitation, macrophage, peripheral blood, PMID 18453587
LYn directly interacts with MS4A2 (direct interaction). far western blotting, basophilic leukemia cell line, PMID 8071371
MS4A2 physically associates with LYN (physical association). anti bait coimmunoprecipitation, basophilic leukemia cell, PMID 19356729
MS4A2 physically associates with LYN (physical association). coimmunoprecipitation, PMID 1370575
MS4A2 physically associates with LYN (physical association). coimmunoprecipitation, mast cell, mastocytoma cell line, PMID 8119935
MS4A2 physically associates with LYN (physical association). pull down, basophilic leukemia cell, PMID 8910399
MS4A2 physically associates with LYN (physical association). pull down, monocyte, histiocytic lymphoma cell, PMID 22845063